Relations of Homo sapiens ZNF266 in Comparative Toxicogenomics Database, through Pathway Commons
Gene-to-gene relations here were derived automatically, often by joining two papers through a shared chemical. They need not mean that one gene acts on the other.

ZNF266 has its expression controlled by INS [PMID 28628672]; TP53 [PMID 15016801].
ZNF266 is affected by (+)-catechin [PMID 24763279]; 3-isobutyl-1-methyl-7H-xanthine [PMID 28628672]; 5-fluorouracil; Lactic Acid [PMID 30851411]; Zinc deficiency [PMID 18593933]; benzo[a]pyrene [PMID 27901495]; bisphenol A [PMID 27685785, 29275510, 31601247]; bisphenol F [PMID 28628672]; copper(II) oxide [PMID 22077320]; cyclosporin A [PMID 27989131]; dexamethasone [PMID 28628672]; doxorubicin [PMID 29803840]; ethyl methanesulfonate [PMID 23649840]; formaldehyde [PMID 23649840]; indometacin [PMID 28628672]; lithium chloride [PMID 23527032]; methyl methanesulfonate [PMID 23649840]; paracetamol [PMID 22230336]; valproic acid [PMID 23179753, 29154799].